MNXR200654: 3-deoxy-D-manno-octulosonic acid kinase

Reaction: alpha-Kdo-(2->6)-lipid IVA (Vibrio cholerae serogroup O1 El Tor) (MNXM1559801) + ATP (MNXM3) = 4-O-phospho-alpha-Kdo-(2->6)-lipid IVA (Vibrio cholerae serogroup O1 El Tor) (MNXM1560210) + H(+) (MNXM1) + ADP (MNXM40333)
Mass and charge balanced.
EC numbers: 2.7.1.166 (3-deoxy-D-manno-octulosonic acid kinase)

The same reaction in each source database:
- MetaCyc RXN2G6Z-3: alpha-Kdo-(2->6)-lipid IVA (Vibrio cholerae serogroup O1 El Tor) + ATP => 4-O-phospho-alpha-Kdo-(2->6)-lipid IVA (Vibrio cholerae serogroup O1 El Tor) + ADP + H+
